Organism: Brucella suis biovar 1 (strain 1330)

Sub-pathway: glycine from L-serine
Step 1 of 1: Serine hydroxymethyltransferase, gene glyA (BS1330_I0761), UniProt Q8G1F1, EC 2.1.2.1
  (6R)-5,10-methylene-5,6,7,8-tetrahydrofolate + glycine + H2O = (6S)-5,6,7,8-tetrahydrofolate + L-serine [RHEA:15481]
  Cofactors: pyridoxal 5'-phosphate
  Location: Cytoplasm
  Evidence for the pathway: by sequence model

Pathway: glycine biosynthesis (amino-acid biosynthesis) in Brucella suis biovar 1 (strain 1330).
